FAT4 participates in tumor transformation through the Hippo–Wnt signaling pathway by inducing YAP–TAZ activation.Notes: Src-mediated tumorigenesis also results from Src activation to repress FAT4 gene expression via MEK/ERK or cofilin1
History and progression of Fat cadherins in health and disease. Xiaofeng Zhang, et al. Onco Targets Ther. 2016;9:7337-7343. PMC5138043, F2

FAT4 participates in tumor transformation through the Hippo–Wnt signaling pathway by inducing YAP–TAZ activation.Notes: Src-mediated tumorigenesis also results from Src activation to repress FAT4 gene expression via MEK/ERK or cofilin1. In addition, FAT4 interacts with well-known anti-oncogenes through indirect interactions, such as p53 and p21. Mutations in p53 and APC are major drivers of tumor development. FAT4 is a novel SMG. Solid and dashed lines indicate interactions that appear to be direct and indirect, respectively. Oval represents the cell nucleus.

Text mining of the figure suggests these Homo sapiens genes: SRC, APC, CTNNB1, FAT4, FOXK1
